RNF212 (Homo sapiens): relations recorded in Comparative Toxicogenomics Database

RNF212 is affected by (+)-catechin [PMID 24763279]; aldehyde [PMID 25014914]; amiodarone [PMID 19774075]; benzo[a]pyrene [PMID 27901495]; bis(2-ethylhexyl) phthalate [PMID 31163220]; bisphenol A [PMID 31601247]; butanal [PMID 26079696]; cadmium atom [PMID 35301059]; entinostat [PMID 27188386]; pentanal [PMID 26079696]; propanal [PMID 26079696]; silicon dioxide [PMID 34973136]; valproic acid [PMID 25979313, 29154799].